ammonium 2,3,3,3-tetrafluoro-2-(heptafluoropropoxy)-propanoate (part 2 of 2)
Rattus norvegicus, Comparative Toxicogenomics Database, MeSH C000611729

- Ruvbl2, Sac3d1, Samd8, Samm50, Sap30, Sar1b, Sars1, Saxo4, Sbspon, Scamp5, Scarb2, Scd2, Scnn1a, Scnn1b, Scnn1g, Scrn3, Sdad1, Sdhaf1, Sel1l3, Selenos, Serhl2, Serpina6, Serpinb8, Serpinb9b, Setd6, Sf3a2, Sfrp1, Sfxn4, Sgpl1, Sh2d4a, Sh3bp4, Shc4, Siah1, Sidt1, Sirt4, Sirt5, Skic8, Slc12a2, Slc13a2, Slc16a1, Slc16a5, Slc16a6, Slc22a23, Slc22a3, Slc24a3, Slc25a20, Slc25a26, Slc25a30, Slc25a33, Slc25a39, Slc25a4, Slc25a42, Slc25a47, Slc27a1, Slc34a2, Slc35g1, Slc39a5, Slc3a2, Slc4a4, Slc52a2, Slc5a8, Slc6a11, Slc6a20b, Slc6a9, Slc7a1, Slc7a3l1, Slc7a5, Slx9, Smarcb1, Smim7, Smn1, Smo, Smox, Smyd5, Snd1, Snora71c, Snord12, Snord52, Snrpc, Snrpg, Snrpn, Snu13, Snx10, Snx21, Soat2, Sorbs1, Sorbs2, Sox8, Spata24, Spata2L, Spg7, Spire2, Spmip11, Spryd4, Spsb4, Sqstm1, Srebf1, Srm, Srsf2, Ssr2, Ssu72, Stambpl1, Stard3nl, Stbd1, Stn1, Strip2, Stt3a, Styxl1, Suclg1, Sugct, Sumf2, Supt3h, Supv3l1, Swsap1, Syngr1, Synj2, Taf4b, Taf9, Tafa1, Tango2, Tbc1d2, Tbl2, Tbl3, Tcea1, Tceanc2, Tdp1, Tefm, Ten1, Tex36, Tfam, Tfap4, Tfb1m, Tfpt, Tgm1, Tgm4, Thap6, Thap7, Them4, Them6, Thg1l, Thnsl2, Thoc6, Thop1, Thumpd3, Timm10b, Timm17a, Timm21, Timm23-ps8, Timm50, Timm8a1 (PMID 38583503)
- Timm9, Tjp3, Tk1, Tkt, Tlcd4, Tma16, Tmbim6, Tmem11, Tmem115, Tmem116, Tmem120a, Tmem120b, Tmem135, Tmem143, Tmem147, Tmem14c, Tmem14cl1, Tmem171, Tmem185b, Vma12, Tmem201, Tmem205, Tmem209, Tmem245, Tmem248, Cdc50b, Tmem39a, Tmem41a, Tmem42, Tmem62, Tmem80, Tmem82, Tmie, Tmsb10, Tmsb10l2, Tmt1b, Tmx2, Tnfrsf9, Tomm20, Tomm40, Tor3a, Tp53, Tpst2, Trib3, Trim24, Trim7, Trim80, Trmt1, Trmt10a, Trmt10b, Trmt6, Trmt61a, Tsen2, Tsfm, Tsku, Tuba1c, Tuba3a, Tubb4b, Tufm, Tusc3, Tut1, Txnl1, Tyro3, Tysnd1, U2af1, Ubald1, Ube2n, Ube4b, Ubxn8, Uchl3-ps1, Ucp3, Ugt2a3, Ugt2b1, Ugt2b34, Ugt2b34l1, Umps, Unc5b, Uqcrc1, Urad, Uri1, Usp10, Usp11, Usp5, Utp15, Utp18, Utp20, Utp25, Utp3, Utp4, Vars1, Vav2, Vax2, Vdac1, Vdac2, Vldlr, Vnn1, Vnn3, Vps26a, Vps37d, Vwa8, Wars1, Wbp1, Wdr12, Wdr18, Wdr3, Wdr31, Wdr36, Wdr4, Wdr43, Wdr77, Wdr83, Wdr83os, Wdr93, Wdsub1, Wee1, Wscd1, Xkr9, Xpot, Xrcc5, Yars1, Yars2, Yeats2, Yes1, Yif1b, Ywhag, Zbed3, Chchd2l2, Zbtb18, Zbtb37, Zc3h10, Zc3h8, Zcchc9, Zdhhc2, Zfand2a, Zfp113, Zfp354a, Zfp428, Zfp438, Zfp511, Zfp593, Zfp618, Zfp764l1, Zmynd11, Zmynd12, Zmynd19, Znrd2, Zwilch, Zwint (PMID 38583503)
- Acaa2, Acadl, Acadm, Acox1, Acsl1, Acsl3, Acsl4, Angptl4, Aqp7, Cpt1a, Cpt1b, Cpt2, Dgat1, Ech1, Ehhadh, Etfdh, Fabp1, Fabp5, Fads2, Gk, Hmgcs2, Hspd1, Lpl, Mlycd, Pck1, Rxrg, Scd, Slc22a5, Slc27a2, Txnip (PMID 30920876)
- Aco1, Aldoa, Cd36, Cs, Fbp2, G6pc1, G6pd, Galm, Gsk3a, Ldha, Pck2, Pdk4, Pdp2, Pfkl, Rplp1, Sdhd (PMID 33126064)
- Fabp7, Pyy, Scd (PMID 33983380)
- Pax8, Tshr (PMID 34246126)

Ammonium 2,3,3,3-tetrafluoro-2-(heptafluoropropoxy)-propanoate results in increased expression of protein:
- Acot1, Acsl1, Fasn, G6pc1, Gpt, Hadha, Ppara, Pparg (PMID 38583503)
- Pax8 (PMID 34246126)

Ammonium 2,3,3,3-tetrafluoro-2-(heptafluoropropoxy)-propanoate binds to protein:
- Ppara, Pparg (PMID 35752307)
- Alb (PMID 38518100)

Ammonium 2,3,3,3-tetrafluoro-2-(heptafluoropropoxy)-propanoate results in decreased expression of protein:
- Gck (PMID 38583503)
- Ttf1 (PMID 34246126)

Interactions in context:
- 2-chloro-5-nitrobenzanilide inhibits the reaction [ammonium 2,3,3,3-tetrafluoro-2-(heptafluoropropoxy)-propanoate inhibits the reaction [ABCB1 protein results in increased transport of (N-5-(4-nitrobenzofurazan-7-yl)lysyl(8))cyclosporine]] (PMID 32212926)
- ammonium 2,3,3,3-tetrafluoro-2-(heptafluoropropoxy)-propanoate inhibits the reaction [ABCB1 protein results in increased transport of (N-5-(4-nitrobenzofurazan-7-yl)lysyl(8))cyclosporine] (PMID 32212926)
- ammonium 2,3,3,3-tetrafluoro-2-(heptafluoropropoxy)-propanoate inhibits the reaction [ABCG2 protein results in increased transport of BODIPY-FL prazosin] (PMID 32212926)
- ammonium 2,3,3,3-tetrafluoro-2-(heptafluoropropoxy)-propanoate results in increased expression of and results in increased phosphorylation of GSK3B protein (PMID 38583503)
- ammonium 2,3,3,3-tetrafluoro-2-(heptafluoropropoxy)-propanoate results in increased expression of and results in increased phosphorylation of MTOR protein (PMID 38583503)

Effects on cell and tissue processes:
- ammonium 2,3,3,3-tetrafluoro-2-(heptafluoropropoxy)-propanoate affects carbohydrate metabolic process, in Liver (PMID 38583503)
- [ammonium 2,3,3,3-tetrafluoro-2-(heptafluoropropoxy)-propanoate affects carbohydrate metabolic process] which results in increased abundance of erythrose 4-phosphate, in Liver (PMID 38583503)
- [ammonium 2,3,3,3-tetrafluoro-2-(heptafluoropropoxy)-propanoate affects carbohydrate metabolic process] which results in increased abundance of Galactitol, in Liver (PMID 38583503)
- [ammonium 2,3,3,3-tetrafluoro-2-(heptafluoropropoxy)-propanoate affects carbohydrate metabolic process] which results in increased abundance of Inositol, in Liver (PMID 38583503)
- [ammonium 2,3,3,3-tetrafluoro-2-(heptafluoropropoxy)-propanoate affects carbohydrate metabolic process] which results in increased abundance of mannose 1-phosphate, in Liver (PMID 38583503)
- [ammonium 2,3,3,3-tetrafluoro-2-(heptafluoropropoxy)-propanoate affects carbohydrate metabolic process] which results in increased abundance of Ribose, in Liver (PMID 38583503)
- ammonium 2,3,3,3-tetrafluoro-2-(heptafluoropropoxy)-propanoate affects carboxylic acid metabolic process, in Liver (PMID 38583503)
- [ammonium 2,3,3,3-tetrafluoro-2-(heptafluoropropoxy)-propanoate affects carboxylic acid metabolic process] which results in decreased abundance of fumaric acid, in Liver (PMID 38583503)
- [ammonium 2,3,3,3-tetrafluoro-2-(heptafluoropropoxy)-propanoate affects carboxylic acid metabolic process] which results in increased abundance of Aconitic Acid analog, in Liver (PMID 38583503)
- [ammonium 2,3,3,3-tetrafluoro-2-(heptafluoropropoxy)-propanoate affects carboxylic acid metabolic process] which results in increased abundance of Citric Acid, in Liver (PMID 38583503)
- [ammonium 2,3,3,3-tetrafluoro-2-(heptafluoropropoxy)-propanoate affects carboxylic acid metabolic process] which results in increased abundance of gluconic acid, in Liver (PMID 38583503)
- [ammonium 2,3,3,3-tetrafluoro-2-(heptafluoropropoxy)-propanoate affects carboxylic acid metabolic process] which results in increased abundance of Phosphoenolpyruvate, in Liver (PMID 38583503)
- ammonium 2,3,3,3-tetrafluoro-2-(heptafluoropropoxy)-propanoate results in decreased cholesterol biosynthetic process, in Serum (PMID 30920876)
- [[ammonium 2,3,3,3-tetrafluoro-2-(heptafluoropropoxy)-propanoate affects regulation of cholesterol metabolic process] which affects cholesterol homeostasis] which affects the abundance of Cholesterol, in Serum (PMID 33126064)
- ammonium 2,3,3,3-tetrafluoro-2-(heptafluoropropoxy)-propanoate affects cholesterol metabolic process, in Serum (PMID 38583503)
- ammonium 2,3,3,3-tetrafluoro-2-(heptafluoropropoxy)-propanoate affects cholesterol metabolic process, in Liver (PMID 38583503)
- [ammonium 2,3,3,3-tetrafluoro-2-(heptafluoropropoxy)-propanoate affects cholesterol metabolic process] which results in decreased abundance of Cholesterol, in Liver (PMID 38583503)
- [ammonium 2,3,3,3-tetrafluoro-2-(heptafluoropropoxy)-propanoate affects cholesterol metabolic process] which results in increased abundance of Cholesterol, HDL, in Serum (PMID 38583503)
- [[ammonium 2,3,3,3-tetrafluoro-2-(heptafluoropropoxy)-propanoate affects regulation of glucose metabolic process] which affects glucose homeostasis] which affects the abundance of Glucose, in Liver (PMID 33126064)
- ammonium 2,3,3,3-tetrafluoro-2-(heptafluoropropoxy)-propanoate affects glucose metabolic process, in Liver (PMID 38583503)
- ammonium 2,3,3,3-tetrafluoro-2-(heptafluoropropoxy)-propanoate affects glucose metabolic process, in Serum (PMID 38583503)
- [ammonium 2,3,3,3-tetrafluoro-2-(heptafluoropropoxy)-propanoate affects glucose metabolic process] which results in increased abundance of Glucose, in Liver (PMID 38583503)
- [ammonium 2,3,3,3-tetrafluoro-2-(heptafluoropropoxy)-propanoate affects glucose metabolic process] which results in increased abundance of Glucose, in Serum (PMID 38583503)
- ammonium 2,3,3,3-tetrafluoro-2-(heptafluoropropoxy)-propanoate affects glycogen metabolic process, in Liver (PMID 38583503)
- [ammonium 2,3,3,3-tetrafluoro-2-(heptafluoropropoxy)-propanoate affects glycogen metabolic process] which results in decreased abundance of Glycogen, in Liver (PMID 38583503)
- ammonium 2,3,3,3-tetrafluoro-2-(heptafluoropropoxy)-propanoate affects heterocycle metabolic process, in Liver (PMID 38583503)
- [ammonium 2,3,3,3-tetrafluoro-2-(heptafluoropropoxy)-propanoate affects heterocycle metabolic process] which results in increased abundance of NAD, in Liver (PMID 38583503)
- [ammonium 2,3,3,3-tetrafluoro-2-(heptafluoropropoxy)-propanoate affects heterocycle metabolic process] which results in increased abundance of NADP, in Liver (PMID 38583503)
- ammonium 2,3,3,3-tetrafluoro-2-(heptafluoropropoxy)-propanoate results in decreased lipid droplet formation, in Liver (PMID 38583503)
- ammonium 2,3,3,3-tetrafluoro-2-(heptafluoropropoxy)-propanoate affects lipid metabolic process, in Liver (PMID 38583503)
- [ammonium 2,3,3,3-tetrafluoro-2-(heptafluoropropoxy)-propanoate affects lipid metabolic process] which results in decreased abundance of 16-hydroxy-5,8,11,14-eicosatetraenoic acid, in Liver (PMID 38583503)
- [ammonium 2,3,3,3-tetrafluoro-2-(heptafluoropropoxy)-propanoate affects lipid metabolic process] which results in decreased abundance of docosapentaenoic acid, in Liver (PMID 38583503)
- [ammonium 2,3,3,3-tetrafluoro-2-(heptafluoropropoxy)-propanoate affects lipid metabolic process] which results in increased abundance of 12-Hydroxy-5,8,10,14-eicosatetraenoic Acid, in Liver (PMID 38583503)
- [ammonium 2,3,3,3-tetrafluoro-2-(heptafluoropropoxy)-propanoate affects lipid metabolic process] which results in increased abundance of Oleic Acid, in Liver (PMID 38583503)
- [ammonium 2,3,3,3-tetrafluoro-2-(heptafluoropropoxy)-propanoate affects lipid metabolic process] which results in increased abundance of palmitoleic acid, in Liver (PMID 38583503)
- ammonium 2,3,3,3-tetrafluoro-2-(heptafluoropropoxy)-propanoate results in increased necrotic cell death, in Liver (PMID 38583503)
- ammonium 2,3,3,3-tetrafluoro-2-(heptafluoropropoxy)-propanoate results in increased negative regulation of cell population proliferation, in Thyroid Gland, Cell Line (PMID 34246126)
- ammonium 2,3,3,3-tetrafluoro-2-(heptafluoropropoxy)-propanoate results in increased positive regulation of cell death, in Thyroid Gland, Cell Line (PMID 34246126)
- ammonium 2,3,3,3-tetrafluoro-2-(heptafluoropropoxy)-propanoate affects prostaglandin metabolic process, in Liver (PMID 38583503)
- [ammonium 2,3,3,3-tetrafluoro-2-(heptafluoropropoxy)-propanoate affects prostaglandin metabolic process] which results in decreased abundance of Dinoprostone, in Liver (PMID 38583503)
- [ammonium 2,3,3,3-tetrafluoro-2-(heptafluoropropoxy)-propanoate affects prostaglandin metabolic process] which results in decreased abundance of prostaglandin G2, in Liver (PMID 38583503)
- ammonium 2,3,3,3-tetrafluoro-2-(heptafluoropropoxy)-propanoate affects regulation of glycogen metabolic process, in Liver, Hepatocytes (PMID 33126064)
- [ammonium 2,3,3,3-tetrafluoro-2-(heptafluoropropoxy)-propanoate affects regulation of thyroid hormone generation] which affects the abundance of Thyroxine, in Serum (PMID 33126064)
- [ammonium 2,3,3,3-tetrafluoro-2-(heptafluoropropoxy)-propanoate affects regulation of thyroid hormone generation] which affects the abundance of Triiodothyronine, in Serum (PMID 33126064)
- [[ammonium 2,3,3,3-tetrafluoro-2-(heptafluoropropoxy)-propanoate affects regulation of triglyceride metabolic process] which affects triglyceride homeostasis] which affects the abundance of Triglycerides, in Serum (PMID 33126064)
- ammonium 2,3,3,3-tetrafluoro-2-(heptafluoropropoxy)-propanoate affects steroid metabolic process, in Liver (PMID 38583503)
- [ammonium 2,3,3,3-tetrafluoro-2-(heptafluoropropoxy)-propanoate affects steroid metabolic process] which results in decreased abundance of adrenic acid, in Liver (PMID 38583503)
- [ammonium 2,3,3,3-tetrafluoro-2-(heptafluoropropoxy)-propanoate affects steroid metabolic process] which results in decreased abundance of Aldosterone, in Liver (PMID 38583503)
- [ammonium 2,3,3,3-tetrafluoro-2-(heptafluoropropoxy)-propanoate affects steroid metabolic process] which results in decreased abundance of Androsterone, in Liver (PMID 38583503)
- [ammonium 2,3,3,3-tetrafluoro-2-(heptafluoropropoxy)-propanoate affects steroid metabolic process] which results in decreased abundance of Cholic Acid, in Liver (PMID 38583503)
- [ammonium 2,3,3,3-tetrafluoro-2-(heptafluoropropoxy)-propanoate affects steroid metabolic process] which results in decreased abundance of Dehydroepiandrosterone, in Liver (PMID 38583503)
- [ammonium 2,3,3,3-tetrafluoro-2-(heptafluoropropoxy)-propanoate affects steroid metabolic process] which results in decreased abundance of Docosahexaenoic Acids, in Liver (PMID 38583503)
- [ammonium 2,3,3,3-tetrafluoro-2-(heptafluoropropoxy)-propanoate affects steroid metabolic process] which results in decreased abundance of Eicosapentaenoic Acid, in Liver (PMID 38583503)
- [ammonium 2,3,3,3-tetrafluoro-2-(heptafluoropropoxy)-propanoate affects steroid metabolic process] which results in decreased abundance of Estriol, in Liver (PMID 38583503)
- [ammonium 2,3,3,3-tetrafluoro-2-(heptafluoropropoxy)-propanoate affects steroid metabolic process] which results in decreased abundance of Glycocholic Acid, in Liver (PMID 38583503)
- [ammonium 2,3,3,3-tetrafluoro-2-(heptafluoropropoxy)-propanoate affects steroid metabolic process] which results in decreased abundance of Pregnenolone, in Liver (PMID 38583503)
- [ammonium 2,3,3,3-tetrafluoro-2-(heptafluoropropoxy)-propanoate affects steroid metabolic process] which results in decreased abundance of Progesterone, in Liver (PMID 38583503)
- [ammonium 2,3,3,3-tetrafluoro-2-(heptafluoropropoxy)-propanoate affects steroid metabolic process] which results in decreased abundance of Testosterone, in Liver (PMID 38583503)
- [ammonium 2,3,3,3-tetrafluoro-2-(heptafluoropropoxy)-propanoate affects steroid metabolic process] which results in increased abundance of 16-hydroxydehydroepiandrosterone, in Liver (PMID 38583503)
- [ammonium 2,3,3,3-tetrafluoro-2-(heptafluoropropoxy)-propanoate affects steroid metabolic process] which results in increased abundance of Cortisone, in Liver (PMID 38583503)
- [ammonium 2,3,3,3-tetrafluoro-2-(heptafluoropropoxy)-propanoate affects steroid metabolic process] which results in increased abundance of Desoxycorticosterone, in Liver (PMID 38583503)
- [ammonium 2,3,3,3-tetrafluoro-2-(heptafluoropropoxy)-propanoate affects steroid metabolic process] which results in increased abundance of Hydrocortisone, in Liver (PMID 38583503)
- ammonium 2,3,3,3-tetrafluoro-2-(heptafluoropropoxy)-propanoate results in decreased thyroid hormone generation, in Serum (PMID 30920876)
- [ammonium 2,3,3,3-tetrafluoro-2-(heptafluoropropoxy)-propanoate results in decreased thyroid hormone generation] which results in decreased abundance of Thyroxine, in Serum (PMID 30920876)
- [ammonium 2,3,3,3-tetrafluoro-2-(heptafluoropropoxy)-propanoate results in decreased thyroid hormone generation] which results in decreased abundance of Triiodothyronine, in Serum (PMID 30920876)
- ammonium 2,3,3,3-tetrafluoro-2-(heptafluoropropoxy)-propanoate results in decreased triglyceride biosynthetic process, in Serum (PMID 30920876)
- ammonium 2,3,3,3-tetrafluoro-2-(heptafluoropropoxy)-propanoate affects triglyceride metabolic process, in Serum (PMID 38583503)
- [ammonium 2,3,3,3-tetrafluoro-2-(heptafluoropropoxy)-propanoate affects triglyceride metabolic process] which results in decreased abundance of Triglycerides, in Serum (PMID 38583503)
- ammonium 2,3,3,3-tetrafluoro-2-(heptafluoropropoxy)-propanoate results in decreased xenobiotic transport across blood-brain barrier, in Brain, Capillaries (PMID 32212926)
